L-serine (Homo sapiens): relations recorded in Recon X
Pathway Commons derived these pairs by rule from the database's reactions. Any PMIDs belong to those reactions, and may not test the pair.

L-serine is produced from (6R)-5,10-methylenetetrahydrofolate(2-) [PMID 8505317, 8611185, 9038835]; Apotransferrin [PMID 17466261]; O-phospho-L-serine [PMID 9188776, 9573387]; Prothrombin [PMID 17466261]; apo-[acyl-carrier protein] [PMID 17466261]; choline; ethanolaminium(1+); glycine [PMID 8505317, 8611185, 9038835]; phosphatidyl-L-serine [PMID 11182251].
L-serine is used to produce (6R)-5,10-methylenetetrahydrofolate(2-) [PMID 8505317, 8611185, 9038835]; 2-aminoacrylic acid [PMID 2674117]; 3-dehydrosphinganinium(1+); 3-hydroxypyruvate [PMID 6469715, 9783918, 10347152, 10960483]; Apotransferrin [PMID 911815, 10049700, 10574970, 11389679, 11557028, 11564694 and 4 more]; L-alanine [PMID 6469715, 9783918, 10347152, 10960483]; L-cystathionine [PMID 681363, 9790750]; L-cysteine [PMID 681363]; L-selenocystathionine [PMID 6461656]; Prothrombin [PMID 911815, 10049700, 10574970, 11389679, 11557028, 11564694 and 4 more]; adenosine 5'-monophosphate [PMID 911815, 1874447, 1998498, 2176490, 2785919, 3170595 and 23 more]; ammonium [PMID 4433562]; apo-[acyl-carrier protein] [PMID 911815, 10049700, 10574970, 11389679, 11557028, 11564694 and 4 more]; choline; coenzyme A(4-); ethanolaminium(1+); glycine [PMID 8505317, 8611185, 9038835]; phosphatidyl-L-serine [PMID 11182251]; pyruvate [PMID 4433562]; thioredoxin dithiol [PMID 1874447, 1998498, 2176490, 2785919, 3170595, 10591208 and 8 more].
L-serine reacts with (6S)-5,6,7,8-tetrahydrofolate(2-) [PMID 8505317, 8611185, 9038835]; 1,2-diacyl-sn-glycero-3-phosphocholine(1+); L-alanine [PMID 911815, 1874447, 1998498, 2176490, 2785919, 3170595 and 23 more]; L-argininium(1+) [PMID 911815, 8602861, 8661012, 10049700, 10395894, 10574970 and 15 more]; L-asparagine [PMID 911815, 1874447, 1998498, 2176490, 2785919, 3170595 and 23 more]; L-aspartate(1-) [PMID 911815, 1874447, 1998498, 2176490, 2785919, 3170595 and 23 more]; L-cysteine [PMID 911815, 1874447, 1998498, 2176490, 2785919, 3170595 and 23 more]; L-glutamate(1-) [PMID 911815, 1874447, 1998498, 2176490, 2785919, 3170595 and 23 more]; L-glutamine [PMID 911815, 1874447, 1998498, 2176490, 2785919, 3170595 and 23 more]; L-histidine [PMID 911815, 1874447, 1998498, 2176490, 2785919, 3170595 and 23 more]; L-homocysteine [PMID 681363, 9790750]; L-isoleucine [PMID 911815, 1874447, 1998498, 2176490, 2785919, 3170595 and 23 more]; L-leucine [PMID 911815, 1874447, 1998498, 2176490, 2785919, 3170595 and 23 more]; L-lysinium(1+) [PMID 911815, 1874447, 1998498, 2176490, 2785919, 3170595 and 23 more]; L-methionine [PMID 911815, 1874447, 1998498, 2176490, 2785919, 3170595 and 23 more]; L-phenylalanine [PMID 911815, 1874447, 1998498, 2176490, 2785919, 3170595 and 23 more]; L-proline [PMID 911815, 1874447, 1998498, 2176490, 2785919, 3170595 and 23 more]; L-threonine [PMID 911815, 1874447, 1998498, 2176490, 2785919, 3170595 and 23 more]; L-tryptophan [PMID 911815, 1874447, 1998498, 2176490, 2785919, 3170595 and 23 more]; L-tyrosine [PMID 911815, 1874447, 1998498, 2176490, 2785919, 3170595 and 23 more]; L-valine [PMID 911815, 1874447, 1998498, 2176490, 2785919, 3170595 and 23 more]; Se-methylselenocysteine [PMID 6461656]; glycine [PMID 911815, 1874447, 1998498, 2176490, 2785919, 3170595 and 23 more]; hydrosulfide [PMID 681363]; palmitoyl-CoA(4-).
L-serine reacts with phosphatidate(2-) [PMID 11182251]; phosphatidylethanolamine; pyruvate [PMID 6469715, 9783918, 10347152, 10960483].